Glycan: (GlcN)1 (Man)6 (P)1
KEGG glycan G12108

Properties:
* Mass: 1232
* Composition: (GlcN)1 (Man)6 (P)1

Cross-references:
* CCSD
* GlyTouCan: G97257HE
* JCGGDB: JCGG-STR015840
